Regulated entity: KCNJ2
Type: protein
Organism: Homo sapiens
Identifier: P63252
Protein name: Inward rectifier potassium channel 2

Curated causal relations that act on it:
PKA (protein family: PRKACA, PRKACG, PRKACB) down-regulates the activity of KCNJ2 by phosphorylation at Ser425 (PRPLRREsEI).
  Evidence (PMID 19843922; in vitro; done): KCNJ2 encodes Kir2.1, a pore-forming subunit of the cardiac inward rectifier current, I(K1). This PKA-simulated catecholaminergic stimulation caused marked reduction of outward I(K1) compared with Kir2.1-WT. PKA-induced reduction in I(K1) was eliminated by mutating the phosphorylation site at serine 425 (S425N).

PRKACA (cAMP-dependent protein kinase catalytic subunit alpha) down-regulates the activity of KCNJ2 by phosphorylation at Ser425 (PRPLRREsEI).
  Evidence (PMID 19843922; in vitro): PKA consensus site S425 required for PKA-mediated effects on Kir2.1 channels. PKA activation reduced outward IK1 for heteromeric Kir2.1 WT+V227F channels after 2 hours of PKA activation.